Organism: Salmonella paratyphi B (strain ATCC BAA-1250 / SPB7)

Member: Ureidoglycolate lyase, gene allA (SPAB_03049), UniProt A9MW53, EC 4.3.2.3
  (S)-ureidoglycolate = urea + glyoxylate [RHEA:11304]
  Cofactors: Ni(2+)
  Function: Catalyzes the catabolism of the allantoin degradation intermediate (S)-ureidoglycolate, generating urea and glyoxylate. Involved in the utilization of allantoin as nitrogen source.
  Evidence for the pathway: by sequence model

Sub-pathway: allantoate from (S)-allantoin
Step 1 of 1: Allantoinase, gene allB (SPAB_03041), UniProt A9MW45, EC 3.5.2.5
  (S)-allantoin + H2O = allantoate + H(+) [RHEA:17029]
  Cofactors: Zn(2+)
  Evidence for the pathway: by sequence model

Pathway: (S)-allantoin degradation (nitrogen metabolism) in Salmonella paratyphi B (strain ATCC BAA-1250 / SPB7).
